A biochemical reaction

Equation:
S,S-Dimethyl-beta-propiothetin <=> Dimethyl sulfide + Acrylic acid

Compounds:
Acrylic acid (C00511, C3H4O2)
Dimethyl sulfide (C00580, C2H6S)
S,S-Dimethyl-beta-propiothetin (C04022, C5H10O2S)

Substrate-product pairs:
Acrylic acid / S,S-Dimethyl-beta-propiothetin (RC00747)
Dimethyl sulfide / S,S-Dimethyl-beta-propiothetin (RC00748)

Pathways:
Sulfur metabolism (map00920)
Metabolic pathways (map01100)
Microbial metabolism in diverse environments (map01120)
Sulfur cycle (map01320)

Modules:
Dimethylsulfoniopropionate (DMSP) degradation, cleavage pathway, DMSP => acrylate => acetyl-CoA (M00992)

Name of this reaction: S,S-dimethyl-beta-propiothetin dimethyl-sulfide-lyase
KEGG reaction R02574

Enzymes:
dimethylpropiothetin dethiomethylase (EC 4.4.1.3)

Orthologs:
dimethylpropiothetin dethiomethylase (dddL, K16953)
dimethylpropiothetin dethiomethylase (dddP, K28067)
dimethylpropiothetin dethiomethylase (dddW, K28068)
dimethylpropiothetin dethiomethylase (dddY, K28069)

Cross-references:
RHEA: 19968
